Butanoate metabolism in Burkholderia pseudomallei (strain K96243)

Class: Lipid metabolism

Member: D-(-)-3-hydroxybutyrate oligomer hydrolase, gene BPSL2716, UniProt Q63RF6, EC 3.1.1.22
  (3R)-hydroxybutanoate dimer + H2O = 2 (R)-3-hydroxybutanoate + H(+) [RHEA:10172]
  Location: Secreted
  Evidence for the pathway: by sequence model
